allyl isothiocyanate
Xenopus tropicalis, Comparative Toxicogenomics Database, MeSH C004471

Allyl isothiocyanate results in increased activity of protein:
- TRPA1 (PMID 22791718)
